a RedL polyketide synthase (cpd48920) in ModelSEED biochemistry

formula C14H26N3O8PR2S, charge 0; SMILES *[NH2+][C@@H](COP(=O)([O-])OCC(C)(C)[C@@H](O)C(=O)NCCC(=O)NCCS)C(*)=O

MetaCyc RedL-PKS

Formed in:
- Glycine + 3-oxotetradecanoyl-acp <=> H2O + CO2 + 5-undecyl-1,2-dihydropyrrol-3-one + a RedL polyketide synthase (rxn57488)
Consumed in:
- Malonyl-CoA + a RedL polyketide synthase <=> CoA + Malonyl-acyl-carrierprotein- (rxn57796)